MNXR173350: 1,4-beta-D-Glucan glucohydrolase

Reaction: beta-D-glucose (MNXM1364060) + D-cellotriose (MNXM5664) = D-cellotetraose (MNXM1371942) + H2O (WATER)
Mass and charge balanced.
EC numbers: 3.2.1.74 (glucan 1,4-beta-glucosidase)

The same reaction in each source database:
- ModelSEED rxn15425 (1,4-beta-D-Glucan glucohydrolase; R03801): H2O + Cellotetraose = beta-D-Glucose + Cellotriose
